MNXR200544: reaction in the MetaNetX namespace

Reaction: pseudotropine (MNXM733337) = calystegine A3 (MNXM740769)
Not balanced or not checked.
Compounds:
- pseudotropine (MNXM733337; chebi:57493), C8H16NO, charge 1, SMILES C[NH+]1[C@@H]2CC[C@H]1C[C@H](O)C2
- calystegine A3 (MNXM740769; metacycM:CPD-8001), C7H14NO3, charge 1, SMILES OC1CC2CCC(O)([NH2+]2)C1O

The same reaction in each source database:
- MetaCyc RXN-8258: pseudotropine => calystegine A3
